Pre-initiation complex (PIC)

Organism: Homo sapiens

Subunits
Actin, cytoplasmic 1 (ACTB, UniProt P60709). Actins are highly conserved proteins that are involved in various types of cell motility and are ubiquitously expressed in all eukaryotic cells.
DNA-directed RNA polymerase II subunit RPB1 (POLR2A, UniProt P24928), EC 2.7.7.6; 2.7.7.48. DNA-dependent RNA polymerase catalyzes the transcription of DNA into RNA using the four ribonucleoside triphosphates as substrates. Largest and catalytic component of RNA polymerase II which synthesizes mRNA precursors and many functional non-coding RNAs. Forms the polymerase active center together with the second largest subunit. Pol II is the central component of the basal RNA polymerase II transcription machinery. It is composed of mobile elements that move relative to each other. RPB1 is part of the core element with the central large cleft, the clamp element that moves to open and close the cleft and the jaws that are thought to grab the incoming DNA template. At the start of transcription, a single stranded DNA template strand of the promoter is positioned within the central active site cleft of Pol II. A bridging helix emanates from RPB1 and crosses the cleft near the catalytic site and is thought to promote translocation of Pol II by acting as a ratchet that moves the RNA-DNA hybrid through the active site by switching from straight to bent conformations at each step of nucleotide addition. During transcription elongation, Pol II moves on the template as the transcript elongates. Elongation is influenced by the phosphorylation status of the C-terminal domain (CTD) of Pol II largest subunit (RPB1), which serves as a platform for assembly of factors that regulate transcription initiation, elongation, termination and mRNA processing. Acts as a RNA-dependent RNA polymerase when associated with small delta antigen of Hepatitis delta virus, acting both as a replicate and transcriptase for the viral RNA circular genome.
TATA-box-binding protein (TBP, UniProt P20226). General transcription factor that functions at the core of the DNA-binding multiprotein factor TFIID. Binding of TFIID to the TATA box is the initial transcriptional step of the pre-initiation complex (PIC), playing a role in the activation of eukaryotic genes transcribed by RNA polymerase II. Component of the transcription factor SL1/TIF-IB complex, which is involved in the assembly of the PIC (preinitiation complex) during RNA polymerase I-dependent transcription. The rate of PIC formation probably is primarily dependent on the rate of association of SL1 with the rDNA promoter. SL1 is involved in stabilization of nucleolar transcription factor 1/UBTF on rDNA.